A KEGG ortholog group

[Reactions catalysed]
  ATP + N-Acetyl-D-glucosamine <=> ADP + N-Acetyl-D-glucosamine 6-phosphate (R01201)

[Pathways]
  Amino sugar and nucleotide sugar metabolism (map00520)
  Metabolic pathways (map01100)

[Functional classification]
  Enzymes > 2. Transferases > 2.7  Transferring phosphorus-containing groups > 2.7.1  Phosphotransferases with an alcohol group as acceptor > 2.7.1.59  this ortholog

This ortholog is N-acetylglucosamine kinase.
KEGG ortholog K28207
Symbol: nagK
EC: 2.7.1.59

[Genes in model organisms]
  Escherichia coli K-12 MG1655: nagK

[Cross-references]
  COG: COG1940
  GO: 0045127

[References]
  Uehara T and Park JT. The N-acetyl-D-glucosamine kinase of Escherichia coli and its role in murein recycling. J Bacteriol 186:7273-9 (2004) doi:10.1128/JB.186.21.7273-7279.2004
